MRPS26: innate immunity interactions
Curated in InnateDB. Organism: Homo sapiens.

- RNF2 (RING1B) physically associates with MRPS26 (physical association). anti bait coimmunoprecipitation, epithelial cell, prostate gland, PMID 24457600